# SPATA31H1
Organism: Homo sapiens
Identifier: Q68DN1
Protein name: Spermatogenesis-associated protein 31H1

Regulation collected from pathway and interaction resources:
1. AR (Androgen receptor) regulates transcription of SPATA31H1 [HTRIdb; PMID 20610535]

Intercellular roles and location: intracellular